Organism: Homo sapiens
Assembly: Homodimer

Components:
- PSPC1 (Paraspeckle component 1, UniProt Q8WXF1), 2 copies

Evidence: physical interaction evidence used in manual assertion (ECO:0000353); wwpdb:5IFN
References: PMID 22416126, PMID 35886974

Complex: PSPC1 RNA-binding homodimer
Complex Portal accession: CPX-7783

RNA-binding complex which is a core component of paraspeckles, discrete subnuclear bodies in the interchromatin nucleoplasmic space, often located adjacent to nuclear specks. Biogenesis and structural integrity of paraspeckles mainly depend on the interaction of NONO, SFPQ, and PSPC1 homo/heterodimers with the long non-coding RNA nuclear-enriched autosomal non-coding transcripts (NEAT1). The complex plays a role in several nuclear processes, such as pre-mRNA splicing, DNA repair, and transcriptional regulation

Properties: The interaction interface is distributed in an extended manner throughout both proteins, with multiple domains contributing to dimer formation..

Gene Ontology: paraspeckles (GO:0042382); RNA polymerase II transcription regulator complex (GO:0090575); RNA binding (GO:0003723)